Dimethylallyl diphosphate biosynthesis in Cereibacter sphaeroides (strain KD131 / KCTC 12085) (Rhodobacter sphaeroides)

Class: Isoprenoid biosynthesis

Sub-pathway: dimethylallyl diphosphate from isopentenyl diphosphate
Step 1 of 1: Isopentenyl-diphosphate Delta-isomerase, gene idi (RSKD131_1602), UniProt B9KK15, EC 5.3.3.2
  isopentenyl diphosphate = dimethylallyl diphosphate [RHEA:23284]
  Cofactors: Mg(2+), Mn(2+)
  Location: Cytoplasm
  Function: Catalyzes the 1,3-allylic rearrangement of the homoallylic substrate isopentenyl (IPP) to its highly electrophilic allylic isomer, dimethylallyl diphosphate (DMAPP).
  Evidence for the pathway: by sequence model
